Reaction: H2O + NADP+ + N2-(1-Carboxyethyl)-L-arginine <-> Pyruvate + H+ + L-Arginine + NADPH (SABIO-RK)